MNXR170071: testosterone 17beta-dehydrogenase (NADP(+))

Reaction: 17beta-hydroxyandrost-4-ene-3,11-dione + NADP(+) = H(+) + androst-4-ene-3,11,17-trione + NADPH
Mass and charge balanced.
Compounds:
- 17beta-hydroxyandrost-4-ene-3,11-dione (MNXM13970; chebi:34133), C19H26O3, charge 0, SMILES C[C@]12CC(=O)[C@H]3[C@@H](CCC4=CC(=O)CC[C@@]43C)[C@@H]1CC[C@@H]2O
- NADP(+) (MNXM5; chebi:58349), C21H25N7O17P3, charge -3, SMILES NC(=O)C1=CC=C[N+]([C@@H]2O[C@H](COP(=O)([O-])OP(=O)([O-])OC[C@H]3O[C@@H](N4C=NC5=C4N=CN=C5N)[C@H](OP(=O)([O-])[O-])[C@@H]3O)[C@@H](O)[C@H]2O)=C1
- H(+) (MNXM1; mnx:PROTON), H, charge 1, SMILES [H+]
- androst-4-ene-3,11,17-trione (MNXM5604; chebi:2495), C19H24O3, charge 0, SMILES C[C@]12CCC(=O)C=C1CC[C@@H]1[C@@H]2C(=O)C[C@]2(C)C(=O)CC[C@@H]12
- NADPH (MNXM738702; chebi:57783), C21H26N7O17P3, charge -4, SMILES NC(=O)C1=CN([C@@H]2O[C@H](COP(=O)([O-])OP(=O)([O-])OC[C@H]3O[C@@H](N4C=NC5=C4N=CN=C5N)[C@H](OP(=O)([O-])[O-])[C@@H]3O)[C@@H](O)[C@H]2O)C=CC1
EC numbers: 1.1.1.64 (testosterone 17beta-dehydrogenase (NADP(+)))

The same reaction in each source database:
- MetaCyc RXN-21984: 11-oxotestosterone + NADP+ <= 11-oxoandrostenedione + NADPH + H+
- Rhea 53484: androst-4-ene-3,11,17-trione + NADPH + H(+) = 17beta-hydroxyandrost-4-ene-3,11-dione + NADP(+)
